MNXR137659: succinate dehydrogenase (menaquinol 7:0 proton)

Reaction: menaquinone-7 (MNXM12236) [side 1] + succinate (MNXM25) [side 2] = fumarate (MNXM737340) [side 2] + menaquinol-7 [side 1]
Not balanced or not checked. Transport between compartments.
Compounds:
- menaquinone-7 (MNXM12236; chebi:44245), C46H64O2, charge 0, SMILES CC(C)=CCC/C(C)=C/CC/C(C)=C/CC/C(C)=C/CC/C(C)=C/CC/C(C)=C/CC/C(C)=C/CC1=C(C)C(=O)C2=CC=CC=C2C1=O
- succinate (MNXM25; chebi:30031), C4H4O4, charge -2, SMILES O=C([O-])CCC(=O)[O-]
- fumarate (MNXM737340; chebi:29806), C4H2O4, charge -2, SMILES O=C([O-])/C=C/C(=O)[O-]
- menaquinol-7 (named as in the source reaction)
EC numbers: 1.3.99.1 (Deleted entry)

The same reaction in each source database:
- ModelSEED rxn13706 (succinate dehydrogenase (menaquinol 7:0 proton); FRD8): Fumarate [inside] + mql7 [outside] = Succinate [inside] + Menaquinone 7 [outside]
